putative transcriptional regulator
KEGG ortholog K07728

Functional classification
KEGG Orthology (KO) > Brite Hierarchies > Protein families: genetic information processing > Transcription factors
Transcription factors > Prokaryotic type > Helix-turn-helix > Other families

Cross-references
COG: COG1395
